Organism: Salmonella typhimurium (strain LT2 / SGSC1412 / ATCC 700720)

Member: L-fucose mutarotase, gene fucU (STM2978), UniProt Q8ZMC4, EC 5.1.3.29
  alpha-L-fucose = beta-L-fucose [RHEA:25580]
  Location: Cytoplasm
  Evidence for the pathway: by sequence model

Pathway: L-fucose metabolism (carbohydrate metabolism) in Salmonella typhimurium (strain LT2 / SGSC1412 / ATCC 700720).
